Organism: Exiguobacterium artemiae (strain DSM 17290 / CCUG 55495 / CIP 109462 / JCM 13490 / 255-15) (Exiguobacterium sibiricum)

Sub-pathway: L-alanine and anthranilate from L-kynurenine
Step 1 of 1: Kynureninase, gene kynU (Exig_0182), UniProt B1YHD6, EC 3.7.1.3
  L-kynurenine + H2O = anthranilate + L-alanine + H(+) [RHEA:16813]
  3-hydroxy-L-kynurenine + H2O = 3-hydroxyanthranilate + L-alanine + H(+) [RHEA:25143]
  Cofactors: pyridoxal 5'-phosphate
  Evidence for the pathway: by sequence model

Pathway: L-kynurenine degradation (amino-acid degradation) in Exiguobacterium artemiae (strain DSM 17290 / CCUG 55495 / CIP 109462 / JCM 13490 / 255-15) (Exiguobacterium sibiricum).
